IL-1 receptor-IL-1B complex
Homo sapiens, CORUM

IL-1R AcP forms a complex with the Type I IL-1R and either IL-1 alpha or IL-1 beta (PMID: 7775431)

Synonyms: IL1B-IL1R1-IL1RAP complex; IL-1B-IL-1R1-IL-1RAcP complex
Functions: interleukin-1 receptor activity; defense response; immune response; cytokine-mediated signaling pathway; response to cytokine; regulation of inflammatory response; positive regulation of NF-kappaB transcription factor activity; interleukin-1-mediated signaling pathway; response to interleukin-1
Drugs: The recombinant human interleukin-1 receptor antagonist anakinra is a recombinant form of the naturally occurring interleukin-1 receptor antagonist protein (IL1RN; IL1ra) that acts as a specific blocker of IL-1 signalling (PMID:16396977). Anakinra binds to IL-1R1 (IL1R1) and competes with IL-1A/B for binding to the IL-1 receptor, resulting in inhibition of IL-1alpha as well as IL-1beta induced signaling (PMID: 15823761). Rilonacept is a fusion protein of the extracellular domains of Il-1-RAcP and Il-1-R1 fused to the Fc portion of human IgG1. It binds Il-1beta as well as Il-1alpha with high affinity and prevents its binding to the receptor (PMID: 21375570). Canakinumab is a monoclonal antibody against IL-1beta that trapps IL-1beta before it can reach its membrane receptors to induce IL-1beta signaling (PMID: 21375570).
Cell line: in vitro system, human genes expressed in Escherichia coli strain BL21(DE3)
Purification: x-ray crystallography
Reference: PMID 22426547

Subunits (3):
- IL1B (interleukin 1 beta): Interleukin-1 beta
- IL1R1 (interleukin 1 receptor type 1): Interleukin-1 receptor type 1
- IL1RAP (interleukin 1 receptor accessory protein): Interleukin-1 receptor accessory protein
